Astemizole H1-Antihistamine Action
Source: PathBank, through Pathway Commons. Organism: Homo sapiens.
Pathway Commons derived these pairs by rule from the database's reactions. Any PMIDs belong to those reactions, and may not test the pair.

Network:
histamine affects HRH1 [PMID 2419744, 11238657, 12147327, 16354729, 18360087, 23333628].
1-phosphatidyl-1D-myo-inositol 4,5-bisphosphate is consumed under control of PLCB1 [PMID 11672421, 11752597, 15219998, 15343367, 17376402].
1-phosphatidyl-1D-myo-inositol 4,5-bisphosphate is used to produce 1D-myo-inositol 1,4,5-trisphosphate [PMID 7486687, 10579907, 11399424, 11672421, 11752597, 13678960 and 5 more]; 1,2-diacyl-sn-glycerol.
PLCB1 controls production of 1D-myo-inositol 1,4,5-trisphosphate [PMID 1319997, 1328213, 1708307, 2558572, 3144974, 7683662 and 35 more]; 1,2-diacyl-sn-glycerol [PMID 1333955, 1374290, 1376928, 1599430, 1644792, 1705565 and 20 more].
ITPR1 controls transport of the chemical calcium(2+) [PMID 1693919, 11413485, 12471263, 15545263, 16920709, 17429043 and 5 more].
Found in complexes with one another: GNAQ, GNB1, GNG2, HRH1 [PMID 7972043, 9238069, 10518015, 15004227, 15782186, 16099817 and 3 more].
GNAQ interacts with PLCB1 [PMID 11753430, 12193606, 16754659].
NFKB1 interacts with PRKCB.

Genes (8): GNAQ, GNB1, GNG2, HRH1, ITPR1, NFKB1, PLCB1, PRKCB
Small molecules (5): 1,2-diacyl-sn-glycerol; 1-phosphatidyl-1D-myo-inositol 4,5-bisphosphate; 1D-myo-inositol 1,4,5-trisphosphate; calcium(2+); histamine